ATP synthase epsilon chain (atpC, PA5553); also called ATP synthase F1 sector epsilon subunit, F-ATPase epsilon subunit

Organism: Pseudomonas aeruginosa PAO1
Location: Cell inner membrane; Peripheral membrane protein
General function: Involved in hydrogen ion transporting ATP synthase activity, rotational mechanism
Specific function: Produces ATP from ADP in the presence of a proton gradient across the membrane

Pathways
Oxidative phosphorylation (PW000919)

Reactions
ATP + H+[cytosol] + H2O <=> ADP + phosphate + H+[periplasm]

Metabolites
Adenosine triphosphate; ADP; Hydrogen ion; Phosphate; Water

Gene Ontology
Component: macromolecular complex; protein complex; proton-transporting ATP synthase complex, catalytic core F(1); proton-transporting two-sector ATPase complex, catalytic domain
Function: cation transmembrane transporter activity; hydrogen ion transmembrane transporter activity; hydrogen ion transporting ATP synthase activity, rotational mechanism; inorganic cation transmembrane transporter activity; ion transmembrane transporter activity; monovalent inorganic cation transmembrane transporter activity; proton-transporting ATPase activity, rotational mechanism; substrate-specific transmembrane transporter activity; transmembrane transporter activity; transporter activity
Process: ATP biosynthetic process; ATP synthesis coupled proton transport; cellular nitrogen compound metabolic process; metabolic process; nitrogen compound metabolic process; nucleobase, nucleoside and nucleotide metabolic process; nucleobase, nucleoside, nucleotide and nucleic acid metabolic process; nucleoside phosphate metabolic process; nucleotide metabolic process; purine nucleoside triphosphate biosynthetic process; purine nucleotide biosynthetic process; purine nucleotide metabolic process; purine ribonucleoside triphosphate biosynthetic process